# SSBP1
Organism: Homo sapiens

Complexes listed under this subunit:
1. SSBP1 x2 [PDB; PDB:1s3o, PDB:2dud, PDB:3ull, PDB:8uzt, PDB:6rup]
2. HT_DM_Cluster193: HMOX1, FDPS, HMOX2, SSBP1 [Compleat; PMID 22036573]